Thapsigargin
Sus scrofa, Comparative Toxicogenomics Database, MeSH D019284

Thapsigargin results in increased expression of protein:
- HSP90B1, HSPA5 (PMID 16759985)

Thapsigargin results in decreased expression of protein:
- HSP90B1 (PMID 16920763)

Thapsigargin results in increased cleavage of protein:
- HSP90B1 (PMID 16920763)

Interactions in context:
- PD 150606 inhibits the reaction [Thapsigargin results in increased cleavage of HSP90B1 protein] (PMID 16920763)
